# XRCC2
Organism: Homo sapiens
Identifier: O43543
Protein name: DNA repair protein XRCC2

Regulation collected from pathway and interaction resources:
- ATM (Serine-protein kinase ATM) acts on XRCC2 [SPIKE; PMID 17525332]
- ATR (Serine/threonine-protein kinase ATR) acts on XRCC2 [PhosphoSite; PMID 30566856]
- E2F4 (Transcription factor E2F4) induces transcription of XRCC2 [DoRothEA-A, ENCODE-proximal, HTRIdb, PAZAR, RegNetwork, TRED, DoRothEA confidence A; PMID 17531812]
- MYC (Myc proto-oncogene protein) induces transcription of XRCC2 [ExTRI, NTNU.Curated; PMID 20940401]
- MYCN (N-myc proto-oncogene protein) induces transcription of XRCC2 [HTRI, HTRIdb, DoRothEA confidence D; PMID 16093321]
- hsa-miR-7-5p targets the mRNA of XRCC2 [miRTarBase; PMID 24570594]
- Phosphorylation at Ser247 by ATR [PhosphoSite]
- Binding partners, no direction known: RAD51 [BioGRID, HINT; PMID 15123651, 19327148, 20189471]; RAD51C [HINT, IntAct; PMID 11842113, 24141787, 33961781, 37344587, 37344589]; RAD51D [BioGRID, DIP, HINT, HPRD, HuRI, IntAct, Lit-BM-17, SPIKE; PMID 11834724, 10749867, 10871607, 11751635, 11842113, 12975363, 14704354, 15115758, 16710300, 16717288, 20189471, 25910212, 27161866, 28864920, 30836272, 33961781, 34591612, 37344587, 37344589, 25416956, 31515488, 32296183, 26186194]

Intercellular roles and location: intracellular, transmembrane